Adcy7 (MGI:MGI:102891)
Organism: Mus musculus
Type: Gene Ontology causal activity model

Annotated activities:
- Adcy7 has adenylate cyclase activity [PMID 18541530]
- Adcy7 acts causally upstream of or within activation of adenylate cyclase activity [PMID 7961850]
- Adcy7 acts causally upstream of or within cAMP biosynthetic process [PMID 7961850]
Other statements:
- Adcy7 (located in plasma membrane) [PMID 7961850]